SBML model, repository marinaEM/Hipathia_IFN1_Renin-Angiotensin_analysis: 942 (part 1 of 2)


Species
- ribonucleoside_space_reductase_complex_cell: symbol csa3; levels 0-1; fixed; Ensembl ENSG00000167325; hgnc RRM1; UniProt P23921 RRM1; GeneID 6240; refseq NM_001033; hgnc 10451; EC 1.17.4.1; refseq NM_001034
- Nucleoside_space_diphosphate_space_kinase_complex_cell: symbol csa5; levels 0-1; fixed; Ensembl ENSG00000239672; UniProt P15531 NME1; EC 2.7.4.6; hgnc 7849; hgnc NME1; refseq NM_000269; GeneID 4830; hgnc 7850
- Nucleoside_space_diphosphate_space_kinase_complex_cell: symbol csa2; levels 0-1; fixed; Ensembl ENSG00000239672; UniProt P15531 NME1; EC 2.7.4.6; hgnc 7849; hgnc NME1; refseq NM_000269; GeneID 4830; hgnc 7850
- lactose_space_synthetase_complex: symbol csa1; levels 0-1; fixed; refseq NM_002289; Ensembl ENSG00000167531; hgnc LALBA; hgnc 6480; GeneID 3906; UniProt P00709 LALBA; EC 2.4.1.90; UniProt P15291 B4GALT1
- SIRT5:Nsp14_complex: symbol csa6; levels 0-1; UniProt Q9NXA8 SIRT5; EC 2.3.1.-; hgnc SIRT5; hgnc 14933; GeneID 23408; Ensembl ENSG00000124523; refseq NM_001193267
- IMPDH2:Nsp14_complex: symbol csa8; levels 0-1; GeneID 3615; hgnc IMPDH2; EC 1.1.1.205; UniProt P12268 IMPDH2; refseq NM_000884; hgnc 6053; Ensembl ENSG00000178035
- ribonucleoside_space_reductase_complex_cell: symbol csa4; levels 0-1; fixed; Ensembl ENSG00000167325; hgnc RRM1; UniProt P23921 RRM1; GeneID 6240; refseq NM_001033; hgnc 10451; EC 1.17.4.1; refseq NM_001034
- GLA:Nsp14_complex: symbol csa7; levels 0-1; hgnc GLA; EC 3.2.1.22; Ensembl ENSG00000102393; EC 3.2.1.47; GeneID 2717; UniProt P06280 GLA; refseq NM_000169; hgnc 4296
- H2O_simple_molecule_cell: symbol sa54; levels 0-1; CHEBI:15377; PubChem 962
- Pi_simple_molecule: symbol sa289; levels 0-1; PubChem 1061; CHEBI:18367
- H_simple_molecule: symbol sa183; levels 0-1; CHEBI:24636; PubChem 1038
- ADP_simple_molecule: symbol sa82; levels 0-1; PubChem 6022; CHEBI:16761
- ATP_simple_molecule: symbol sa354; levels 0-1; fixed; CHEBI:15422; PubChem 5957
- ADA: symbol sa363; levels 0-1; fixed; refseq NM_000022; Ensembl ENSG00000196839; hgnc ADA; EC 3.5.4.4; hgnc 186; GeneID 100; UniProt P00813 ADA
- 5-phosphoribosyl-N-formylglycinamide_simple_molecule: symbol sa166; levels 0-1; PubChem 129652037
- 5-phospho-alpha-D-ribose_space_1-diphosphate_simple_molecule: symbol sa110; levels 0-1; CHEBI:17111; PubChem 7339
- Nicotinamide_space_D-ribonucleotide_simple_molecule: symbol sa69; levels 0-1; PubChem 14180; CHEBI:16171
- NADPH_simple_molecule: symbol sa30; levels 0-1; CHEBI:16474; PubChem 5884
- PGM2: symbol sa147; levels 0-1; fixed; refseq NM_018290; UniProt Q96G03 PGM2; EC 5.4.2.7; hgnc 8906; Ensembl ENSG00000169299; EC 5.4.2.2; GeneID 55276; hgnc PGM2
- Xanthine_simple_molecule: symbol sa309; levels 0-1; PubChem 1188; CHEBI:15318
- Stachyose_simple_molecule: symbol sa53; levels 0-1; fixed; PubChem 439531; CHEBI:17164
- Deoxyinosine_simple_molecule: symbol sa355; levels 0-1; CHEBI:28997; PubChem 135398593
- AMP_simple_molecule: symbol sa301; levels 0-1; CHEBI:16027; PubChem 6083
- Tetrahydrofolate_simple_molecule: symbol sa200; levels 0-1; PubChem 135444742; CHEBI:67016
- GMPS: symbol sa216; levels 0-1; fixed; refseq NM_003875; hgnc 4378; UniProt P49915 GMPS; Ensembl ENSG00000163655; hgnc GMPS; EC 6.3.5.2; GeneID 8833
- 5-phospho-beta-D-ribosylamine_simple_molecule: symbol sa153; levels 0-1; CHEBI:37737; PubChem 439905
- NT5E: symbol sa316; levels 0-1; fixed; EC 3.1.3.5; UniProt P21589 NT5E; hgnc 8021; hgnc NT5E; GeneID 4907; Ensembl ENSG00000135318; refseq NM_001204813
- Deamino-NAD_simple_molecule: symbol sa71; levels 0-1; PubChem 135421870; CHEBI:18304
- GMP_simple_molecule: symbol sa215; levels 0-1; PubChem 135398631; CHEBI:17345
- Urea_space_cycle_phenotype: symbol sa412; levels 0-1
- D-Galactose_simple_molecule: symbol sa1; levels 0-1; PubChem 439353; CHEBI:27667
- ENPP1: symbol sa262; levels 0-1; fixed; hgnc 3356; EC 3.1.4.1; UniProt P22413 ENPP1; EC 3.6.1.9; GeneID 5167; Ensembl ENSG00000197594; hgnc ENPP1; refseq NM_006208
- Nsp14_cell: symbol sa410; levels 0-1; fixed
- IMPDH1: symbol sa210; levels 0-1; fixed; Ensembl ENSG00000106348; GeneID 3614; refseq NM_000883; hgnc IMPDH1; EC 1.1.1.205; hgnc 6052; UniProt P20839 IMPDH1
- NME3: symbol sa232; levels 0-1; fixed; Ensembl ENSG00000103024; hgnc 7851; hgnc NME3; UniProt Q13232 NME3; EC 2.7.4.6; refseq NM_002513; GeneID 4832
- Ribavirin_drug: symbol sa214; levels 0-1; fixed; CHEBI:63580; PubChem 37542
- H2O_simple_molecule_mitochondrion: symbol sa119; levels 0-1; fixed; CHEBI:15377; PubChem 962
- dGDP_simple_molecule: symbol sa238; levels 0-1; CHEBI:28862; PubChem 135398595
- _alpha-D-Glucose_simple_molecule: symbol sa26; levels 0-1; PubChem 79025; CHEBI:28102
- PPi_simple_molecule: symbol sa130; levels 0-1; PubChem 644102; CHEBI:18361
- _alpha_D-Ribose_space_1P_simple_molecule: symbol sa145; levels 0-1; fixed; PubChem 439236; CHEBI:16300
- AKR1B1: symbol sa28; levels 0-1; fixed; hgnc AKR1B1; GeneID 231; hgnc 381; Ensembl ENSG00000085662; refseq NM_001628; EC 1.1.1.300; UniProt P15121 AKR1B1; EC 1.1.1.372
- NME6: symbol sa382; levels 0-1; fixed; hgnc 20567; hgnc NME6; refseq NM_005793; EC 2.7.4.6; Ensembl ENSG00000172113; GeneID 10201; UniProt O75414 NME6
- GART: symbol sa160; levels 0-1; fixed; refseq NM_000819; EC 2.1.2.2; UniProt P22102 GART; EC 6.3.3.1; GeneID 2618; EC 6.3.4.13; hgnc 4163; hgnc GART
- XDH: symbol sa321; levels 0-1; fixed; hgnc XDH; UniProt P47989 XDH; Ensembl ENSG00000158125; GeneID 7498; EC 1.17.1.4; EC 1.17.3.2; refseq NM_000379; hgnc 12805
- Inosine_simple_molecule: symbol sa313; levels 0-1; PubChem 35398641; CHEBI:17596
- Mycophenolic_space_acid_drug: symbol sa213; levels 0-1; fixed; PubChem 446541; CHEBI:168396
- AK7: symbol sa391; levels 0-1; fixed; UniProt Q96M32 AK7; hgnc 20091; hgnc AK7; GeneID 122481; Ensembl ENSG00000140057; EC 2.7.4.6; EC 2.7.4.3; refseq NM_001350888
- NADH_simple_molecule: symbol sa207; levels 0-1; CHEBI:16908; PubChem 439153
- Ammonium_simple_molecule: symbol sa334; levels 0-1; PubChem 223; CHEBI:28938
- 1-(5'-Phosphoribosyl)-5-amino-4-(N-succinocarboxamide)-imidazole_simple_molecule: symbol sa189; levels 0-1; CHEBI:18319; PubChem 160666
- CO2_simple_molecule: symbol sa136; levels 0-1; CHEBI:16526; PubChem 280
- Adenosine_simple_molecule: symbol sa333; levels 0-1; PubChem 60961; CHEBI:16335
- GALK1: symbol sa5; levels 0-1; fixed; refseq NM_000154; Ensembl ENSG00000108479; hgnc GALK1; hgnc 4118; GeneID 2584; EC 2.7.1.6; UniProt P51570 GALK1
- O-Acetyl-ADP-ribose_simple_molecule: symbol sa117; levels 0-1; PubChem 72193709; CHEBI:76279
- 10-Formyltetrahydrofolate_simple_molecule: symbol sa201; levels 0-1; fixed; PubChem 135450591; CHEBI:15637
- 5-phospho-beta-D-ribosylglycinamide_simple_molecule: symbol sa159; levels 0-1; PubChem 129630972; CHEBI:143788
- GALE: symbol sa19; levels 0-1; fixed; EC 5.1.3.2; hgnc GALE; UniProt Q14376 GALE; hgnc 4116; GeneID 2582; EC 5.1.3.7; refseq NM_000403; Ensembl ENSG00000117308
- L-Glutamine_simple_molecule: symbol sa85; levels 0-1; fixed; CHEBI:18050; PubChem 5961
- _alpha-D-Ribose_space_1-phosphate_simple_molecule: symbol sa271; levels 0-1; PubChem 439236; CHEBI:16300
- PNP: symbol sa348; levels 0-1; fixed; Ensembl ENSG00000198805; hgnc PNP; GeneID 4860; EC 2.4.2.1; refseq NM_000270.2; hgnc 7892; UniProt P00491 PNP
- UTP_simple_molecule: symbol sa13; levels 0-1; PubChem 6133; CHEBI:15713
- GALT: symbol sa9; levels 0-1; fixed; refseq NM_000155; Ensembl ENSG00000213930; hgnc 4135; EC 2.7.7.12; hgnc GALT; GeneID 2592; UniProt P07902 GALT
- Thioredoxin_simple_molecule: symbol sa242; levels 0-1; fixed; CHEBI:15033
- dGMP_simple_molecule: symbol sa248; levels 0-1; PubChem 135398597; CHEBI:16192
- GLA: symbol sa55; levels 0-1; fixed; hgnc GLA; EC 3.2.1.22; Ensembl ENSG00000102393; EC 3.2.1.47; GeneID 2717; UniProt P06280 GLA; refseq NM_000169; hgnc 4296
- Thioredoxin_space_disulfide_simple_molecule: symbol sa374; levels 0-1; CHEBI:18191
- AMDP2: symbol sa305; levels 0-1; fixed
- ENTPD5: symbol sa291; levels 0-1; fixed; UniProt O75356 ENTPD5; Ensembl ENSG00000187097; GeneID 957; hgnc 3367; EC 3.6.1.6; hgnc ENTPD5; EC 3.6.1.42; refseq NM_001249
- AMPD3: symbol sa306; levels 0-1; fixed; hgnc AMPD3; refseq NM_000480; EC 3.5.4.6; hgnc 470; UniProt Q01432 AMPD3; Ensembl ENSG00000133805; GeneID 272
- AK1: symbol sa392; levels 0-1; fixed; UniProt P00568 AK1; refseq NM_000476; Ensembl ENSG00000106992; GeneID 203; EC 2.7.4.6; hgnc 361; EC 2.7.4.3; hgnc AK1
- PPAT: symbol sa158; levels 0-1; fixed; UniProt Q06203 PPAT; hgnc 9238; hgnc PPAT; GeneID 5471; Ensembl ENSG00000128059; refseq NM_002703; EC 2.4.2.14
- NADP_simple_molecule: symbol sa296; levels 0-1; CHEBI:18009; PubChem 5886
- NME7: symbol sa383; levels 0-1; fixed; GeneID 29922; Ensembl ENSG00000143156; UniProt Q9Y5B8 NME7; refseq NM_013330; hgnc NME7; EC 2.7.4.6; hgnc 20461
- ENTPD6: symbol sa292; levels 0-1; fixed; GeneID 955; UniProt O75354 ENTPD6; hgnc ENTPD6; EC 3.6.1.6; hgnc 3368; refseq NM_001114089; Ensembl ENSG00000197586
- PRPS1: symbol sa148; levels 0-1; fixed; refseq NM_001204402; hgnc 9462; Ensembl ENSG00000147224; GeneID 5631; EC 2.7.6.1; hgnc PRPS1; UniProt P60891 PRPS1
- L-Glutamate_simple_molecule: symbol sa220; levels 0-1; CHEBI:16015; PubChem 33032
- Adenine_simple_molecule: symbol sa346; levels 0-1; PubChem 190; CHEBI:16708
- Guanosine_simple_molecule: symbol sa257; levels 0-1; PubChem 135398635; CHEBI:16750
- Fumarate_simple_molecule: symbol sa196; levels 0-1; PubChem 5460307; CHEBI:29806
- ADP-D-ribose_simple_molecule: symbol sa124; levels 0-1; PubChem 33576; CHEBI:16960
- ADK: symbol sa342; levels 0-1; fixed; UniProt P55263 ADK; hgnc 257; refseq NM_006721; GeneID 132; Ensembl ENSG00000156110; EC 2.7.1.20; hgnc ADK
- CANT1: symbol sa293; levels 0-1; fixed; hgnc 19721; hgnc CANT1; GeneID 124583; EC 3.6.1.6; Ensembl ENSG00000171302; refseq NM_138793; UniProt Q8WVQ1 CANT1
- AK5: symbol sa370; levels 0-1; fixed; hgnc AK5; GeneID 26289; Ensembl ENSG00000154027; EC 2.7.4.6; EC 2.7.4.3; hgnc 365; UniProt Q9Y6K8 AK5; refseq NM_174858
- NMNAT1: symbol sa92; levels 0-1; fixed; Ensembl ENSG00000173614; EC 2.7.7.18; hgnc 17877; hgnc NMNAT1; EC 2.7.7.1; refseq NM_001297778; GeneID 64802; UniProt Q9HAN9 NMNAT1
- L-Aspartate_simple_molecule: symbol sa194; levels 0-1; fixed; CHEBI:17053; PubChem 5960
- Sucrose_simple_molecule: symbol sa51; levels 0-1; CHEBI:17992; PubChem 5988
- ADSL: symbol sa197; levels 0-1; fixed; hgnc ADSL; GeneID 158; EC 4.3.2.2; hgnc 291; UniProt P30566 ADSL; refseq NM_000026; Ensembl ENSG00000239900
- NAD_simple_molecule: symbol sa205; levels 0-1; PubChem 5892; CHEBI:15846
- GLB1: symbol sa24; levels 0-1; fixed; hgnc 4298; EC 3.2.1.23; hgnc GLB1; refseq NM_000404; Ensembl ENSG00000170266; UniProt P16278 GLB1; GeneID 2720
- UDP-alpha-D-Galactose_simple_molecule: symbol sa8; levels 0-1; CHEBI:66914; PubChem 18068
- AMPD1: symbol sa304; levels 0-1; fixed; hgnc 468; GeneID 270; refseq NM_000036; EC 3.5.4.6; Ensembl ENSG00000116748; UniProt P23109 AMPD1; hgnc AMPD1
- Hypoxanthine_simple_molecule: symbol sa317; levels 0-1; PubChem 135398638; CHEBI:17368
- CD38: symbol sa144; levels 0-1; fixed; GeneID 952; EC 3.2.2.6; hgnc CD38; Ensembl ENSG00000004468; EC 2.4.99.20; hgnc 1667; refseq NM_001775; UniProt P28907 CD38
- Deoxyguanosine_simple_molecule: symbol sa251; levels 0-1; fixed; CHEBI:17172; PubChem 135398592
- PAICS: symbol sa185; levels 0-1; fixed; UniProt P22234 PAICS; hgnc 8587; GeneID 10606; refseq NM_006452; Ensembl ENSG00000128050; hgnc PAICS; EC 6.3.2.6; EC 4.1.1.21
- Guanine_space_nucleotide_space_synthesis_phenotype: symbol sa411; levels 0-1
- APRT: symbol sa350; levels 0-1; fixed; refseq NM_000485; hgnc 626; UniProt P07741 APRT; Ensembl ENSG00000198931; GeneID 353; hgnc APRT; EC 2.4.2.7
- dADP_simple_molecule: symbol sa369; levels 0-1; CHEBI:16174; PubChem 188966
- D-Ribose_space_5P_simple_molecule: symbol sa146; levels 0-1; CHEBI:78679; PubChem 439167
- PFAS: symbol sa171; levels 0-1; fixed; hgnc 8863; refseq NM_012393; GeneID 5198; Ensembl ENSG00000178921; UniProt O15067 PFAS; EC 6.3.5.3; hgnc PFAS
- XMP_simple_molecule: symbol sa204; levels 0-1; CHEBI:15652; PubChem 73323
- GTP_simple_molecule: symbol sa229; levels 0-1; PubChem 35398633; CHEBI:15996
- Lactose_simple_molecule: symbol sa20; levels 0-1; PubChem 440995; CHEBI:17716
- GALM: symbol sa3; levels 0-1; fixed; refseq NM_138801; hgnc 24063; EC 5.1.3.3; UniProt Q96C23 GALM; Ensembl ENSG00000143891; GeneID 130589; hgnc GALM
- ENTPD2: symbol sa277; levels 0-1; fixed; GeneID 954; hgnc 3364; EC 3.6.1.-; UniProt Q9Y5L3 ENTPD2; hgnc ENTPD2; refseq NM_203468; Ensembl ENSG00000054179
- ITPA: symbol sa264; levels 0-1; fixed; GeneID 3704; refseq NM_033453; EC 3.6.1.9; Ensembl ENSG00000125877; hgnc 6176; hgnc ITPA; UniProt Q9BY32 ITPA
- DCK: symbol sa255; levels 0-1; fixed; hgnc DCK; GeneID 1633; Ensembl ENSG00000156136; EC 2.7.1.76; EC 2.7.1.113; EC 2.7.1.74; hgnc 2704; UniProt P27707 DCK
- NADK: symbol sa75; levels 0-1; fixed; hgnc 29831; GeneID 65220; refseq NM_023018; EC 2.7.1.23; UniProt O95544 NADK; hgnc NADK; Ensembl ENSG00000008130
- UDP_simple_molecule: symbol sa22; levels 0-1; PubChem 6031; CHEBI:17659
- NAMPT: symbol sa108; levels 0-1; fixed; hgnc NAMPT; EC 2.4.2.12; hgnc 30092; UniProt P43490 NAMPT; GeneID 10135; refseq NM_182790; Ensembl ENSG00000105835
- IMPDH2: symbol sa209; levels 0-1; fixed; GeneID 3615; hgnc IMPDH2; EC 1.1.1.205; UniProt P12268 IMPDH2; refseq NM_000884; hgnc 6053; Ensembl ENSG00000178035
- Nsp14_mitochondrion: symbol sa120; levels 0-1; fixed
- Raffinose_simple_molecule: symbol sa49; levels 0-1; CHEBI:16634; PubChem 439242
- N-Ribosyl-nicotinamide_simple_molecule: symbol sa68; levels 0-1; CHEBI:15927; PubChem 439924
- 2-deoxy-alpha-D-ribose_space_1-phosphate_simple_molecule: symbol sa357; levels 0-1; PubChem 439287; CHEBI:28542
- nicotinate-adenine_space_dinucleotide_space_phosphate_simple_molecule: symbol sa107; levels 0-1; PubChem 71768143; CHEBI:75967
- Glycine_simple_molecule: symbol sa162; levels 0-1; fixed; PubChem 750; CHEBI:15428
- Nicotinamide_simple_molecule: symbol sa66; levels 0-1; CHEBI:17154; PubChem 936
- UDP-alpha-D-Glucose_simple_molecule: symbol sa10; levels 0-1; fixed; PubChem 8629; CHEBI:46229
- GDP_simple_molecule: symbol sa225; levels 0-1; CHEBI:17552; PubChem 135398619
- NME5: symbol sa381; levels 0-1; fixed; hgnc 7853; hgnc NME5; GeneID 8382; refseq NM_003551; Ensembl ENSG00000112981; UniProt P56597 NME5
- Histone_space_N6-acetyl-L-lysine_simple_molecule: symbol sa115; levels 0-1; fixed
- Migalastat_drug: symbol sa58; levels 0-1; fixed; PubChem 176077; CHEBI:135923
- Deoxyadenosine_simple_molecule: symbol sa359; levels 0-1; fixed; PubChem 13730; CHEBI:17256
- ATIC: symbol sa199; levels 0-1; fixed; Ensembl ENSG00000138363; UniProt P31939 ATIC; refseq NM_004044; EC 3.5.4.10; hgnc 794; hgnc ATIC; GeneID 471; EC 2.1.2.3
- GMPR2: symbol sa300; levels 0-1; fixed; hgnc 4377; hgnc GMPR2; EC 1.7.1.7; refseq NM_016576; Ensembl ENSG00000100938; GeneID 51292; UniProt Q9P2T1 GMPR2
- SIRT5: symbol sa403; levels 0-1; fixed; UniProt Q9NXA8 SIRT5; EC 2.3.1.-; hgnc SIRT5; hgnc 14933; GeneID 23408; Ensembl ENSG00000124523; refseq NM_001193267
- PRPS2: symbol sa149; levels 0-1; fixed; UniProt P11908 PRPS2; Ensembl ENSG00000101911; EC 2.7.6.1; GeneID 5634; hgnc 9465; hgnc PRPS2; refseq NM_002765
- Guanine_simple_molecule: symbol sa256; levels 0-1; PubChem 135398634; CHEBI:16235
- NAPRT1: symbol sa138; levels 0-1; fixed
- GMPR: symbol sa299; levels 0-1; fixed; GeneID 2766; refseq NM_006877; hgnc 4376; Ensembl ENSG00000137198; EC 1.7.1.7; UniProt P36959 GMPR; hgnc GMPR
- NADSYN1: symbol sa84; levels 0-1; fixed; GeneID 55191; hgnc NADSYN1; EC 6.3.5.1; hgnc 29832; UniProt Q6IA69 NADSYN1; Ensembl ENSG00000172890; refseq NM_018161
- ENTPD4: symbol sa290; levels 0-1; fixed; hgnc 14573; EC 3.6.1.6; Ensembl ENSG00000197217; hgnc ENTPD4; EC 3.6.1.15; GeneID 9583; EC 3.6.1.42; UniProt Q9Y227 ENTPD4
- AK8: symbol sa390; levels 0-1; fixed; GeneID 158067; hgnc AK8; Ensembl ENSG00000165695; hgnc 26526; refseq NM_152572; EC 2.7.4.6; EC 2.7.4.3; UniProt Q96MA6 AK8
- NMNAT2: symbol sa91; levels 0-1; fixed; UniProt Q9BZQ4 NMNAT2; GeneID 23057; refseq NM_015039; EC 2.7.7.18; hgnc 16789; EC 2.7.7.1; hgnc NMNAT2; Ensembl ENSG00000157064
- dATP_simple_molecule: symbol sa373; levels 0-1; CHEBI:16284; PubChem 15993
- QPRT: symbol sa132; levels 0-1; fixed; hgnc 9755; hgnc QPRT; GeneID 23475; Ensembl ENSG00000103485; EC 2.4.2.19; UniProt Q15274 QPRT; refseq NM_014298
- NMNAT3: symbol sa93; levels 0-1; fixed; EC 2.7.7.18; Ensembl ENSG00000163864; UniProt Q96T66 NMNAT3; EC 2.7.7.1; hgnc 20989; hgnc NMNAT3; refseq NM_178177; GeneID 349565
- _alpha-D-Galactose-1P_simple_molecule: symbol sa4; levels 0-1; PubChem 123912; CHEBI:17973
- Histone-L-lysine_simple_molecule: symbol sa116; levels 0-1; CHEBI:5738
- dAMP_simple_molecule: symbol sa364; levels 0-1; CHEBI:17713; PubChem 12599
- Merimepodib_drug: symbol sa212; levels 0-1; fixed; PubChem 53241
- ENPP3: symbol sa95; levels 0-1; fixed; EC 3.1.4.1; hgnc 3358; Ensembl ENSG00000154269; EC 3.6.1.9; refseq NM_005021; GeneID 5169; UniProt O14638 ENPP3; hgnc ENPP3
- Quinolinate_simple_molecule: symbol sa131; levels 0-1; fixed; PubChem 1066; CHEBI:16675
- NTPCR: symbol sa283; levels 0-1; fixed; hgnc 28204; refseq NM_032324; EC 3.6.1.15; UniProt Q9BSD7 NTPCR; Ensembl ENSG00000135778; hgnc NTPCR; GeneID 84284
- Galacitol_simple_molecule: symbol sa27; levels 0-1; fixed; CHEBI:16813; PubChem 11850
- 1-(5'-Phosphoribosyl)-5-amino-4-imidazolecarboxamide_simple_molecule: symbol sa195; levels 0-1; CHEBI:18406; PubChem 65110
- Nicotinate_simple_molecule: symbol sa137; levels 0-1; fixed; PubChem 937; CHEBI:32544
- 2-(Formamido)-N1-(5'-phosphoribosyl)acetamidine_simple_molecule: symbol sa170; levels 0-1; CHEBI:18413; PubChem 5462266
- UGP2: symbol sa12; levels 0-1; fixed; hgnc UGP2; GeneID 7360; UniProt Q16851 UGP2; hgnc 12527; EC 2.7.7.9; Ensembl ENSG00000169764; refseq NM_006759
- 1-(5-Phospho-D-ribosyl)-5-amino-4-imidazolecarboxylate_simple_molecule: symbol sa184; levels 0-1; CHEBI:28413; PubChem 165388
- 1-(5'-Phosphoribosyl)-5-formamido-4-imidazolecarboxamide_simple_molecule: symbol sa198; levels 0-1; CHEBI:18381; PubChem 166760
- Xanthosine_simple_molecule: symbol sa308; levels 0-1; PubChem 64959; CHEBI:18107
- _alpha-D-Galactose_simple_molecule: symbol sa2; levels 0-1; PubChem 439357; CHEBI:28061
- dGTP_simple_molecule: symbol sa245; levels 0-1; PubChem 135398599; CHEBI:16497
- HPRT1: symbol sa332; levels 0-1; fixed; hgnc 5157; hgnc HPRT1; EC 2.4.2.8; refseq NM_000194; GeneID 3251; Ensembl ENSG00000165704; UniProt P00492 HPRT1
- GUK1: symbol sa226; levels 0-1; fixed; hgnc 4693; UniProt Q16774 GUK1; GeneID 2987; Ensembl ENSG00000143774; hgnc GUK1; refseq NM_000858; EC 2.7.4.8
- NRK1: symbol sa104; levels 0-1; fixed
- GDA: symbol sa326; levels 0-1; fixed; refseq NM_001242505; hgnc 4212; UniProt Q9Y2T3 GDA; Ensembl ENSG00000119125; hgnc GDA; GeneID 9615; EC 3.5.4.3
- PRPS1L1: symbol sa151; levels 0-1; fixed; hgnc PRPS1L1; Ensembl ENSG00000229937; GeneID 221823; refseq NM_175886; UniProt P21108 PRPS1L1; EC 2.7.6.1; hgnc 9463
- NNT: symbol sa80; levels 0-1; fixed; hgnc 7863; GeneID 23530; Ensembl ENSG00000112992; hgnc NNT; refseq NM_182977; UniProt Q13423 NNT; EC 7.1.1.1
- Aminoimidazole_space_ribotide_simple_molecule: symbol sa179; levels 0-1; CHEBI:138560; PubChem 161500
- IMP_simple_molecule: symbol sa202; levels 0-1; PubChem 135398640; CHEBI:17202
- LCT: symbol sa57; levels 0-1; fixed; refseq NM_002299; Ensembl ENSG00000115850; hgnc 6530; hgnc LCT; EC 3.2.1.108; GeneID 3938; UniProt P09848 LCT; EC 3.2.1.62
- Nicotinate_space_D-ribonucleotide_simple_molecule: symbol sa72; levels 0-1; CHEBI:15763; PubChem 121992
- Melibiose_simple_molecule: symbol sa33; levels 0-1; fixed; CHEBI:28053; PubChem 440658
- _alpha-D-Glucose-1-P_simple_molecule: symbol sa11; levels 0-1; PubChem 439165; CHEBI:29042

Logical rules
- SIRT5:Nsp14_complex: level 1 if sa403 = 1 and sa120 = 1; otherwise 0
   inputs: SIRT5 (activates), Nsp14_mitochondrion (activates)
- IMPDH2:Nsp14_complex: level 1 if sa209 = 1 and sa410 = 1; otherwise 0
   inputs: IMPDH2 (activates), Nsp14_cell (activates)
- GLA:Nsp14_complex: level 1 if sa55 = 1 and sa410 = 1; otherwise 0
   inputs: GLA (activates), Nsp14_cell (activates)
- H2O_simple_molecule_cell: level 1 if sa82 = 1 and sa242 = 1 and csa4 = 1 or sa198 = 1 and sa199 = 1 or sa225 = 1 and sa242 = 1 and csa3 = 1; otherwise 0
   inputs: ADP_simple_molecule (activates), Thioredoxin_simple_molecule (activates), ribonucleoside_space_reductase_complex_cell (csa4) (activates), 1-(5'-Phosphoribosyl)-5-formamido-4-imidazolecarboxamide_simple_molecule (activates), ATIC (activates), GDP_simple_molecule (activates), ribonucleoside_space_reductase_complex_cell (csa3) (activates)
   PMID 4543472, PMID 13502325, PMID 4543472
- Pi_simple_molecule: level 1 if (sa277 = 1 or sa290 = 1 or sa291 = 1 or sa292 = 1 or sa293 = 1) and sa225 = 1 and sa54 = 1 or sa229 = 1 and sa54 = 1 and sa277 = 1 or sa229 = 1 and sa54 = 1 and sa277 = 1 or sa215 = 1 and sa54 = 1 and sa316 = 1 or sa69 = 1 and sa54 = 1 and sa316 = 1 or sa204 = 1 and sa54 = 1 and sa316 = 1 or (sa277 = 1 or sa283 = 1) and sa229 = 1 and sa54 = 1 or sa170 = 1 and sa354 = 1 and sa160 = 1 or sa202 = 1 and sa54 = 1 and sa316 = 1 or sa301 = 1 and sa54 = 1 and sa316 = 1 or sa317 = 1 and sa357 = 1 and sa348 = 1 or sa153 = 1 and sa162 = 1 and sa354 = 1 and sa160 = 1 or sa166 = 1 and sa85 = 1 and sa354 = 1 and sa54 = 1 and sa171 = 1 or sa184 = 1 and sa194 = 1 and sa354 = 1 and sa185 = 1 or sa137 = 1 and sa110 = 1 and sa54 = 1 and sa354 = 1 and sa138 = 1; otherwise 0
   inputs: GDP_simple_molecule (activates), H2O_simple_molecule_cell (activates), ENTPD2 (activates), ENTPD4 (activates), ENTPD5 (activates), ENTPD6 (activates), CANT1 (activates), GTP_simple_molecule (activates), GMP_simple_molecule (activates), NT5E (activates), Nicotinamide_space_D-ribonucleotide_simple_molecule (activates), XMP_simple_molecule (activates), NTPCR (activates), 2-(Formamido)-N1-(5'-phosphoribosyl)acetamidine_simple_molecule (activates), ATP_simple_molecule (activates), GART (activates), IMP_simple_molecule (activates), AMP_simple_molecule (activates), Hypoxanthine_simple_molecule (activates), 2-deoxy-alpha-D-ribose_space_1-phosphate_simple_molecule (activates), PNP (activates), 5-phospho-beta-D-ribosylamine_simple_molecule (activates), Glycine_simple_molecule (activates), 5-phosphoribosyl-N-formylglycinamide_simple_molecule (activates), L-Glutamine_simple_molecule (activates), PFAS (activates), 1-(5-Phospho-D-ribosyl)-5-amino-4-imidazolecarboxylate_simple_molecule (activates), L-Aspartate_simple_molecule (activates), PAICS (activates), Nicotinate_simple_molecule (activates), 5-phospho-alpha-D-ribose_space_1-diphosphate_simple_molecule (activates), NAPRT1 (activates)
   PMID 14953432, PMID 14953432, PMID 16746659, PMID 16746659, PMID 16746659, PMID 17291528
- H_simple_molecule: level 1 if sa170 = 1 and sa354 = 1 and sa160 = 1 or sa251 = 1 and sa354 = 1 and sa255 = 1 or sa204 = 1 and sa54 = 1 and sa354 = 1 and sa85 = 1 and sa216 = 1 or sa179 = 1 and sa136 = 1 and sa185 = 1 or (sa277 = 1 or sa283 = 1) and sa229 = 1 and sa54 = 1 or sa229 = 1 and sa54 = 1 and sa277 = 1 or sa166 = 1 and sa85 = 1 and sa354 = 1 and sa54 = 1 and sa171 = 1 or sa359 = 1 and sa354 = 1 and sa255 = 1 or sa68 = 1 and sa354 = 1 and sa104 = 1 or sa204 = 1 and sa54 = 1 and sa354 = 1 and sa85 = 1 and sa216 = 1 or (sa299 = 1 or sa300 = 1) and sa202 = 1 and sa296 = 1 and sa334 = 1 or sa153 = 1 and sa162 = 1 and sa354 = 1 and sa160 = 1 or sa333 = 1 and sa354 = 1 and sa342 = 1 or (sa210 = 1 or sa209 = 1 or csa8 = 1) and sa202 = 1 and sa205 = 1 and sa54 = 1 and sa213 = 0 and sa212 = 0 and sa214 = 0 or sa229 = 1 and sa54 = 1 and sa277 = 1 or (sa277 = 1 or sa290 = 1 or sa291 = 1 or sa292 = 1 or sa293 = 1) and sa225 = 1 and sa54 = 1 or sa159 = 1 and sa201 = 1 and sa160 = 1 or sa184 = 1 and sa194 = 1 and sa354 = 1 and sa185 = 1 or sa317 = 1 and sa205 = 1 and sa54 = 1 and sa321 = 1 or sa27 = 1 and sa296 = 1 and sa28 = 1 or (sa262 = 1 or sa264 = 1 or sa95 = 1) and sa245 = 1 and sa54 = 1 or sa71 = 1 and sa85 = 1 and sa354 = 1 and sa54 = 1 and sa84 = 1 or (sa299 = 1 or sa300 = 1) and sa202 = 1 and sa296 = 1 and sa334 = 1 or sa179 = 1 and sa136 = 1 and sa185 = 1 or sa205 = 1 and sa54 = 1 and sa144 = 1 or sa205 = 1 and sa354 = 1 and sa75 = 1; otherwise 0
   inputs: 2-(Formamido)-N1-(5'-phosphoribosyl)acetamidine_simple_molecule (activates), ATP_simple_molecule (activates), GART (activates), Deoxyguanosine_simple_molecule (activates), DCK (activates), XMP_simple_molecule (activates), H2O_simple_molecule_cell (activates), L-Glutamine_simple_molecule (activates), GMPS (activates), Aminoimidazole_space_ribotide_simple_molecule (activates), CO2_simple_molecule (activates), PAICS (activates), GTP_simple_molecule (activates), ENTPD2 (activates), NTPCR (activates), 5-phosphoribosyl-N-formylglycinamide_simple_molecule (activates), PFAS (activates), Deoxyadenosine_simple_molecule (activates), N-Ribosyl-nicotinamide_simple_molecule (activates), NRK1 (activates), IMP_simple_molecule (activates), NADP_simple_molecule (activates), Ammonium_simple_molecule (activates), GMPR (activates), GMPR2 (activates), 5-phospho-beta-D-ribosylamine_simple_molecule (activates), Glycine_simple_molecule (activates), Adenosine_simple_molecule (activates), ADK (activates), NAD_simple_molecule (activates), IMPDH1 (activates), IMPDH2 (activates), IMPDH2:Nsp14_complex (activates), Mycophenolic_space_acid_drug (inhibits), Merimepodib_drug (inhibits), Ribavirin_drug (inhibits), GDP_simple_molecule (activates), ENTPD4 (activates), ENTPD5 (activates), ENTPD6 (activates), CANT1 (activates), 5-phospho-beta-D-ribosylglycinamide_simple_molecule (activates), 10-Formyltetrahydrofolate_simple_molecule (activates), 1-(5-Phospho-D-ribosyl)-5-amino-4-imidazolecarboxylate_simple_molecule (activates), L-Aspartate_simple_molecule (activates), Hypoxanthine_simple_molecule (activates), XDH (activates), Galacitol_simple_molecule (activates), AKR1B1 (activates), dGTP_simple_molecule (activates), ENPP1 (activates), ITPA (activates), ENPP3 (activates), Deamino-NAD_simple_molecule (activates), NADSYN1 (activates), CD38 (activates), NADK (activates)
   PMID 13405929, PMID 6260206, PMID 13563458, PMID 9500840, PMID 17291528, PMID 14953432
- ADP_simple_molecule: level 1 if sa71 = 1 and sa85 = 1 and sa354 = 1 and sa54 = 1 and sa84 = 1 or sa359 = 1 and sa354 = 1 and sa255 = 1 or (sa232 = 1 or csa2 = 1 or sa383 = 1 or sa382 = 1 or sa381 = 1) and sa238 = 1 and sa354 = 1 or sa68 = 1 and sa354 = 1 and sa104 = 1 or sa251 = 1 and sa354 = 1 and sa255 = 1 or sa215 = 1 and sa354 = 1 and sa226 = 1 or (sa391 = 1 or sa392 = 1 or sa390 = 1 or sa370 = 1) and sa301 = 1 and sa354 = 1 or sa2 = 1 and sa354 = 1 and sa5 = 1 or (csa5 = 1 or sa381 = 1 or sa382 = 1 or sa383 = 1 or sa232 = 1) and sa369 = 1 and sa354 = 1 or sa248 = 1 and sa354 = 1 and sa226 = 1 or sa170 = 1 and sa354 = 1 and sa160 = 1 or sa166 = 1 and sa85 = 1 and sa354 = 1 and sa54 = 1 and sa171 = 1 or sa364 = 1 and sa354 = 1 and sa370 = 1 or (sa232 = 1 or csa2 = 1 or sa381 = 1 or sa382 = 1 or sa383 = 1) and sa225 = 1 and sa354 = 1 or sa153 = 1 and sa162 = 1 and sa354 = 1 and sa160 = 1 or sa333 = 1 and sa354 = 1 and sa342 = 1 or sa137 = 1 and sa110 = 1 and sa54 = 1 and sa354 = 1 and sa138 = 1 or sa184 = 1 and sa194 = 1 and sa354 = 1 and sa185 = 1 or sa205 = 1 and sa354 = 1 and sa75 = 1 or (sa391 = 1 or sa392 = 1 or sa390 = 1 or sa370 = 1) and sa301 = 1 and sa354 = 1; otherwise 0
   inputs: Deamino-NAD_simple_molecule (activates), L-Glutamine_simple_molecule (activates), ATP_simple_molecule (activates), H2O_simple_molecule_cell (activates), NADSYN1 (activates), Deoxyadenosine_simple_molecule (activates), DCK (activates), dGDP_simple_molecule (activates), NME3 (activates), Nucleoside_space_diphosphate_space_kinase_complex_cell (csa2) (activates), NME7 (activates), NME6 (activates), NME5 (activates), N-Ribosyl-nicotinamide_simple_molecule (activates), NRK1 (activates), Deoxyguanosine_simple_molecule (activates), GMP_simple_molecule (activates), GUK1 (activates), AMP_simple_molecule (activates), AK7 (activates), AK1 (activates), AK8 (activates), AK5 (activates), _alpha-D-Galactose_simple_molecule (activates), GALK1 (activates), dADP_simple_molecule (activates), Nucleoside_space_diphosphate_space_kinase_complex_cell (csa5) (activates), dGMP_simple_molecule (activates), 2-(Formamido)-N1-(5'-phosphoribosyl)acetamidine_simple_molecule (activates), GART (activates), 5-phosphoribosyl-N-formylglycinamide_simple_molecule (activates), PFAS (activates), dAMP_simple_molecule (activates), GDP_simple_molecule (activates), 5-phospho-beta-D-ribosylamine_simple_molecule (activates), Glycine_simple_molecule (activates), Adenosine_simple_molecule (activates), ADK (activates), Nicotinate_simple_molecule (activates), 5-phospho-alpha-D-ribose_space_1-diphosphate_simple_molecule (activates), NAPRT1 (activates), 1-(5-Phospho-D-ribosyl)-5-amino-4-imidazolecarboxylate_simple_molecule (activates), L-Aspartate_simple_molecule (activates), PAICS (activates), NAD_simple_molecule (activates), NADK (activates)
   PMID 13717627, PMID 5667299, PMID 13363863, PMID 14907738, PMID 6260206, PMID 4307347